Pathway: L-arginine biosynthesis
Organism: Corynebacterium jeikeium (strain K411)

Class: Amino-acid biosynthesis

Sub-pathway: L-arginine from L-ornithine and carbamoyl phosphate
Step 2 of 3: Argininosuccinate synthase, gene argG (jk0847), UniProt Q4JVZ8, EC 6.3.4.5
  L-citrulline + L-aspartate + ATP = 2-(N(omega)-L-arginino)succinate + AMP + diphosphate + H(+) [RHEA:10932]
  Location: Cytoplasm
  Evidence for the pathway: by sequence model
Step 3 of 3: Argininosuccinate lyase, gene argH (jk0848), UniProt Q4JVZ7, EC 4.3.2.1
  2-(N(omega)-L-arginino)succinate = fumarate + L-arginine [RHEA:24020]
  Location: Cytoplasm
  Evidence for the pathway: by sequence model

Sub-pathway: L-ornithine and N-acetyl-L-glutamate from L-glutamate and N(2)-acetyl-L-ornithine (cyclic)
Step 1 of 1: Arginine biosynthesis bifunctional protein ArgJ, gene argJ (jk0842), UniProt Q4JW03, EC 2.3.1.35, 2.3.1.1
  N(2)-acetyl-L-ornithine + L-glutamate = N-acetyl-L-glutamate + L-ornithine [RHEA:15349]
  L-glutamate + acetyl-CoA = N-acetyl-L-glutamate + CoA + H(+) [RHEA:24292]
  Location: Cytoplasm
  Function: Catalyzes two activities which are involved in the cyclic version of arginine biosynthesis: the synthesis of N-acetylglutamate from glutamate and acetyl-CoA as the acetyl donor, and of ornithine by transacetylation between N(2)-acetylornithine and glutamate.
  Evidence for the pathway: by sequence model

Sub-pathway: N(2)-acetyl-L-ornithine from L-glutamate
Step 1 of 4: Arginine biosynthesis bifunctional protein ArgJ, gene argJ (jk0842), UniProt Q4JW03, EC 2.3.1.35, 2.3.1.1
  N(2)-acetyl-L-ornithine + L-glutamate = N-acetyl-L-glutamate + L-ornithine [RHEA:15349]
  L-glutamate + acetyl-CoA = N-acetyl-L-glutamate + CoA + H(+) [RHEA:24292]
  Location: Cytoplasm
  Function: Catalyzes two activities which are involved in the cyclic version of arginine biosynthesis: the synthesis of N-acetylglutamate from glutamate and acetyl-CoA as the acetyl donor, and of ornithine by transacetylation between N(2)-acetylornithine and glutamate.
  Evidence for the pathway: by sequence model
Step 2 of 4: Acetylglutamate kinase, gene argB (jk0843), UniProt Q4JW02, EC 2.7.2.8
  N-acetyl-L-glutamate + ATP = N-acetyl-L-glutamyl 5-phosphate + ADP [RHEA:14629]
  Location: Cytoplasm
  Function: Catalyzes the ATP-dependent phosphorylation of N-acetyl-L-glutamate.
  Evidence for the pathway: by sequence model
